Automatic matches of the figure's words to Homo sapiens gene names (unchecked): IRF6, NFKB1, MAPK9, MAPK10, TLR4, TREM2, MAPK8, TYROBP

Caption: Schematic model of the interplay between TREM2/DAP12 complex and LPS-induced inflammation. The TREM2/DAP12 complex suppresses the activity of JNK signaling pathway to reduce LPS-triggered inflammatory response in microglia. LPS down-regulates the expression of Trem2 via the activation of JNK and NF-κB signaling pathways.
Paper: TREM2/DAP12 Complex Regulates Inflammatory Responses in Microglia via the JNK Signaling Pathway. Li Zhong, et al. Front Aging Neurosci. 2017;9:204. PMC5478682, F7
Pathway figure: Schematic model of the interplay between TREM2/DAP12 complex and LPS-induced inflammation
